Pathway figure: Proposed CLIC4/Arf6 signaling pathway
Paper: CLIC4/Arf6 Pathway. Vahitha B. Abdul-Salam, et al. Circ Res. 2019 Jan 4;124(1):52-65. PMC6325770, F7
Candidate Homo sapiens genes, from OCR of the figure and alias matching: CLIC4, PPM1A, AGAP2, AGAP1, RAB35, ARF6, GIT2, GIT1, BMPR2, PAH

Caption: Proposed CLIC4/Arf6 signaling pathway. Arf6 indicates ADP ribosylation factor 6; BMPR, bone morphogenetic protein receptor; CLIC4, chloride intracellular channel 4; GAPs, GTPase-activating proteins; GEFs, guanine exchange factors; PAH, pulmonary arterial hypertension; PPM1A, protein phosphatase 1A; NF-κB, nuclear factor kappa B; and TGF-β, transforming growth factor.
